Precise spatio-temporal regulation of the anthocyanin biosynthetic pathway leads to petal spot formation in Clarkia gracilis (Onagraceae)
Precise spatio-temporal regulation of the anthocyanin biosynthetic pathway leads to petal spot formation in Clarkia gracilis (Onagraceae). Talline R. Martins, et al. New Phytol. ;197(3):958-969. PMC3540125, F2

Simplified schematic representation of the anthocyanin biosynthetic pathway.Abbreviations for enzymes: CHS, chalcone synthase; CHI, chalcone isomerase; F3H, flavanone 3 hydroxylase; F3′H, flavanoid 3′ hydroxylase; F3′5′H, flavonoid 3′-5′ hydroxylase; DFR, dihydroflavonol-4-reductase; ANS, anthocyanidin synthase; FLS, flavonol synthase; UF3GT, UDP-flavonoid-3-glucosyl-transferase. Dihydroflavonols: DHK, dihydrokaempferol; DHQ, dihydroquercetin; DHM, dihydromyricetin.
